Minocycline Action Pathway
Source: PathBank, through Pathway Commons. Organism: Homo sapiens.
Genes (0): 
Small molecules (3): ATP; adenosine 5'-monophosphate; diphosphate(4-)
The pairs below are inferred automatically from reactions and complexes. Any citations are for those, not for the pair itself.

Binary relations derived from the pathway's reactions:
- ATP is used to produce adenosine 5'-monophosphate, diphosphate(4-).